Levormeloxifene fumarate (JAN)
KEGG drug D09834

## Properties
  Formula: C30H35NO3. C4H4O4
  Exact mass: 573.2727
  Mol weight: 573.67

## Efficacy
  Osteoporosis agent, Selective estrogen receptor modulator (SERM)

## Targets
  NR3A (ESR)

## Pathways of the targets
  Estrogen signaling pathway (hsa04915)
  Endocrine and other factor-regulated calcium reabsorption (hsa04961)

## Class
  Hormonal agent
  DG01619  Estrogen receptor antagonist/modulator
  DG01621  Selective estrogen receptor modulator

## Classification
  Drug groups > Hormonal agent > DG01619  Estrogen receptor antagonist/modulator > DG01621  Selective estrogen receptor modulator
  Target-based classification of drugs > Nuclear receptors > Estrogen like receptors > Estrogen receptor > NR3A (ESR)

## Comment
  Clomifene, tamoxifen derivative

## Cross-references
  CAS: 199583-01-2
  PubChem: 124490573
  LigandBox: D09834
